# component of inhibitor of nuclear factor kappa B kinase complex
Class: enzyme
Family: IKK family
Genes: human CHUK; mouse Chuk; rat Chuk

Ligands:
- BMS-345541 (allosteric modulator, negative; pIC50 5.4; human; PMID 12403772)
- BAY 61-3606 (inhibitor, inhibition; pKi 7.3; human; PMID 26930276)
- PHA-408 (inhibitor, inhibition; pIC50 4.8; human; PMID 19168710)
- compound 47 [PMID: 28737909] (inhibitor, inhibition, selective; pKi 6.2; human; PMID 28737909)